Pathway figure: Impact of the Deepwater Horizon Oil Spill upon Lung Health—Mouse Model-Based RNA-Seq Analyses
Paper: The Impact of the Deepwater Horizon Oil Spill upon Lung Health—Mouse Model-Based RNA-Seq Analyses . Yao-Zhong Liu, et al. Int J Environ Res Public Health. 2020 Aug;17(15):5466. PMC7432840
Text mining of the figure suggests these Homo sapiens genes: GNE, ECE1, MLC1, HRAS, KRAS, NRAS, TP53

Caption: Example KEGG pathways upregulated by 1/10 SAF Corexit 9527. (A) p53 signaling pathway; (B) Mismatch repair pathway; (C) Homologous recombination pathway; (D) Fanconi anemia pathway. Red and green colors indicate up or downregulation, respectively, of gene expression for the mice in a treatment group.
